Automatic matches of the figure's words to Homo sapiens gene names (unchecked): LAT, CD4, APCS, ZAP70, IFNG, LCK, FYN, CSK
Automatic matches of the figure's words to Mus musculus gene names (unchecked): Lat, Cd4, Apcs, Zap70, Ifng, Lck, Fyn, Csk

Caption: (A) In an unbound state, the cytoplasmic tail of T cell immunoglobulin and mucin domain-containing protein 3 (TIM3) binds to HLA-B associated transcript 3 (Bat3) which helps to recruit the tyrosine kinase Lck. Lck clusters then phosphorylate the CD3 domain of TCR, leading to the recruitment of the tyrosine kinase Zap 70. Zap 70 then phosphorylates linker adaptor protein (LAT), which activates the phospholipase Cγ1 (PLCγ1) to produce second messengers like Inositol trisphosphate (IP3) and diacylglycerol (DAG), leading to the production of cytokines and T cell proliferation. (B) Upon the TIM3/Gal9 interaction, Y265 and Y272 in the cytoplasmic tail of TIM3 are phosphorylated, resulting in the release of Bat3 and Lck. The tyrosine kinase Fyn is recruited to the cytoplasmic tail of TIM3 and helps in the clustering of C-terminal c-Src kinase (Csk). Csk clusters promote phosphorylation of the C-terminal tyrosine of Lck and inhibit its catalytic activity. Subsequently this leads to the inhibition of T cell proliferation and suppression of the production of IL-2, TNFα, and IFNγ.
Paper: The TIM3/Gal9 Signaling Pathway: An Emerging Target for Cancer Immunotherapy. Sashi Kandel, et al. Cancer Lett. ;510:67-78. PMC8168453, F2
Pathway figure: Schematics of the TIM3/Gal9 signaling pathway in T cells
